FMN biosynthesis in Buchnera aphidicola subsp. Acyrthosiphon pisum (strain APS) (Acyrthosiphon pisum symbiotic bacterium)

Class: Cofactor biosynthesis

Sub-pathway: FMN from riboflavin (ATP route)
Step 1 of 1: Bifunctional riboflavin kinase/FMN adenylyltransferase, gene ribF (BU150), UniProt P57250, EC 2.7.1.26, 2.7.7.2
  riboflavin + ATP = FMN + ADP + H(+) [RHEA:14357]
  FMN + ATP + H(+) = FAD + diphosphate [RHEA:17237]
  Evidence for the pathway: by similarity
